# orotidine-5'-phosphate decarboxylase
EC 4.1.1.23
Class: Lyases > Carbon-carbon lyases > Carboxy-lyases
Systematic name: orotidine-5'-phosphate carboxy-lyase (UMP-forming)
Also called: orotidine-5'-monophosphate decarboxylase; orotodylate decarboxylase; orotidine phosphate decarboxylase; OMP decarboxylase; orotate monophosphate decarboxylase; orotidine monophosphate decarboxylase; orotidine phosphate decarboxylase; OMP-DC; orotate decarboxylase; orotidine 5'-phosphate decarboxylase; orotidylic decarboxylase; orotidylic acid decarboxylase; orotodylate decarboxylase; ODCase; orotic decarboxylase; orotidine-5'-phosphate carboxy-lyase

[Reaction]
  orotidine 5'-phosphate = UMP + CO2

[Reactions in KEGG]
  Orotidine 5'-phosphate <=> UMP + CO2 (R00965)

[Substrates]
  orotidine 5'-phosphate

[Products]
  UMP; CO2

[Pathways]
  Pyrimidine metabolism (map00240)
  Metabolic pathways (map01100)

[Comment]
  The enzyme from higher eukaryotes is identical with EC 2.4.2.10 orotate phosphoribosyltransferase .

[Orthologs]
  orotidine-5'-phosphate decarboxylase (pyrF, K01591): budding yeast URA3; E. coli pyrF
  uridine monophosphate synthetase (UMPS, K13421): human UMPS; Arabidopsis AT3G54470

[History]
  EC 4.1.1.23 created 1961, modified 1986

[References]
  Jones ME et al. Orotate phosphoribosyltransferase: orotidylate decarboxylase (Ehrlich ascites cell). Methods Enzymol 51:155-67 (1978) PMID:692383
  LIEBERMAN I et al. Enzymatic synthesis of pyrimidine nucleotides; orotidine-5'-phosphate and uridine-5'-phosphate. J Biol Chem 215:403-51 (1955) PMID:14392174
  McClard RW et al. Isolation and initial characterization of the single polypeptide that synthesizes uridine 5'-monophosphate from orotate in Ehrlich ascites carcinoma. Purification by tandem affinity chromatography of uridine-5'-monophosphate synthase. Biochemistry 19:4699-706 (1980) PMID:6893554
